panx3 (ZFIN:ZDB-GENE-091204-114)
GO-CAM causal activity model. Organism: Danio rerio.

Annotated activities:
- panx3 acts causally upstream of or within ossification [mutant phenotype: PMID 26183770]
- panx3 acts causally upstream of or within cranial skeletal system development [mutant phenotype: PMID 26183770]